THE ROLE OF ESTROGEN AND RECEPTOR AGONISTS IN MAINTAINING ORGAN FUNCTION AFTER TRAUMA-HEMORRHAGE.
THE ROLE OF ESTROGEN AND RECEPTOR AGONISTS IN MAINTAINING ORGAN FUNCTION AFTER TRAUMA-HEMORRHAGE. Huang-Ping Yu, et al. Shock. ;31(3):227. PMC2814122, Fig. 2

When an estrogen molecule binds to an estrogen receptor, the hormone-receptor complex then moves to the nucleus, where it binds to DNA and initiates transcription. B, Estrogen-mediated nongenomic action, membrane-initiated steroid signaling. In the case of the nongenomic, that is, MISS estrogen signaling pathway, estrogen receptors are located in the cell membrane. Their activity is linked to the PI3K/Akt or MAPK pathway, resulting in a rapid, nonnuclear effect, and is associated with the novel growth factor GPR30.

Candidate Homo sapiens genes, from OCR of the figure and alias matching: AKT3, AKT1, GPER1, PIK3CA, PIK3CD, MAPK8, MAPK3, AKT2, PIK3R5, PIK3R4, MAPK13, PIK3CB, PIK3CG, PIK3R6, MAPK14, MAPK12, PIK3R3, MAPK11, MAPK9, MAPK1, MAPK10
